solute carrier family 23 (nucleobase transporter), member 2
KEGG ortholog K23717
Symbol: SLC23A2, SVCT2

Functional classification:
  KEGG Orthology (KO) > Brite Hierarchies > Protein families: signaling and cellular processes > Transporters
  Transporters > Solute carrier family (SLC) > SLC23: Na+-dependent ascorbic acid transporter

Genes in model organisms:
  Homo sapiens (human): SLC23A2
  Mus musculus (house mouse): Slc23a2
  Rattus norvegicus (rat): Slc23a2
  Danio rerio (zebrafish): slc23a2

Cross-references:
  GO: 0008520
  TC: 2.A.40.6.2

References:
  Faaland CA et al. Molecular characterization of two novel transporters from human and mouse kidney and from LLC-PK1 cells reveals a novel conserved family that is homologous to bacterial and Aspergillus nucleobase transporters. Biochim Biophys Acta 1442:353-60 (1998) PMID:9804989
